[eIF5A protein]-N-(4-aminobutylidene)-L-lysine (cpd42457) in ModelSEED biochemistry

Formed in:
- [eIF5A protein]-L-lysine + [deoxyhypusine synthase]-N-(4-aminobutylidene)-L-lysine <=> [deoxyhypusine synthase]-L-lysine + [eIF5A protein]-N-(4-aminobutylidene)-L-lysine (rxn53398)
Consumed in:
- NADH + H+ + [eIF5A protein]-N-(4-aminobutylidene)-L-lysine <=> NAD + [eIF5A protein]-deoxyhypusine (rxn53399)